Organism: Homo sapiens
Source: CORUM
Cell line: HEK-293T, MCF7 cells
Purification: coimmunoprecipitation
Reference: PMID 28536275

Subunits (1):
- IDH2 (isocitrate dehydrogenase (NADP(+)) 2): Isocitrate dehydrogenase [NADP], mitochondrial; 2 copies

Complex: Isocitrate dehydrogenase (NADP), mitochondrial
The results show that loss of SIRT3 increases acetylation of IDH2 at lysine 413 (IDH2-K413-Ac), thereby decreasing its enzymatic activity by reducing IDH2 dimer formation.
Synonyms: IDH2 homodimer
Functions: isocitrate dehydrogenase [NAD(P)+] activity; mitochondrion; tricarboxylic acid cycle; isocitrate metabolic process
Disease: Metabolically, expression of IDH2 (K413Q) alters cancer cell metabolism and results in accumulation of ROS.
Drugs: Gain-of-function mutations in IDH2 are forund in patients with AML leading to accumulation of the oncometabolite 2-hydroxyglutarate (PMID: 32955829). Enasidenib is a selective inhibitor of mutant IDH2 homodimer localized in mitochondria. (PMID: 28588020)
